# ASCL1
Type: protein
Organism: Homo sapiens
Identifier: P50553
Protein name: Achaete-scute homolog 1

Curated causal relations that act on it:
LMO3 (LIM domain only protein 3) increases the expression of ASCL1 by transcriptional regulation (indirect).
  Evidence (PMID 21573214; Homo sapiens): Overexpression of both LMO3 and HEN2 induced expression of Mash1, suggesting that they might function as a transcriptional activator for Mash1.

NHLH2 (Helix-loop-helix protein 2) increases the expression of ASCL1 by transcriptional regulation (indirect).
  Evidence (PMID 21573214; Homo sapiens): Overexpression of both LMO3 and HEN2 induced expression of Mash1, suggesting that they might function as a transcriptional activator for Mash1.

DTX1 (E3 ubiquitin-protein ligase DTX1) down-regulates ASCL1 by binding.
  Evidence (PMID 11564735; Homo sapiens): Through its binding to p300, dtx1 inhibited transcriptional activation by the neural-specific helix-loop-helix-type transcription factor mash1

CHD8 (ATP-dependent chromatin remodeler CHD8) down-regulates the quantity of ASCL1 by transcriptional regulation.
  Evidence (PMID 32839322; Mus musculus): Many of the most significantly up-regulated genes in Chd8+/− and Chd8−/− NPCs are involved in later stages of neuronal development, including Ascl1 [a central driver of neural reprogramming (29)], Dcx, Map2, Nefm, Neurod4, and Neurog1 (Fig. 2 E and F). Additionally, we found that Sox3 is derepressed in both Chd8+/− and Chd8−/− NPCs, and several other Sox TF members (Sox2, Sox7, and Sox11) became derepressed in the Chd8−/− cells

HES1 (Transcription factor HES-1) represses the expression of ASCL1 by transcriptional regulation (indirect).
  Evidence (PMID 11054669; Homo sapiens, neuroblastoma cell): Our data show that functional sympathetic neuronal differentiation of neuroblastoma cells is associated with transient activation of HES-1 and down-regulation of HASH-1 expression.
  Evidence (PMID 30030829; Mus musculus, neuron): The basic-helixloop-helix factors HES1 and HES5 repress the expression of the proneural genes (Ascl1, Atoh1, Neurog1 and Neurog2) and thereby inhibit NSCs differentiation and neuron production

HES5 (Transcription factor HES-5) represses the expression of ASCL1 by transcriptional regulation (indirect).
  Evidence (PMID 30030829; Mus musculus, neuron): The basic-helixloop-helix factors HES1 and HES5 repress the expression of the proneural genes (Ascl1, Atoh1, Neurog1 and Neurog2) and thereby inhibit NSCs differentiation and neuron production